Reaction: butanoyl-CoA:glyoxylate C-butanoyltransferase (thioester-hydrolysing, 1-carboxypropyl-forming)
KEGG reaction R01180
Also called: 3-ethylmalate glyoxylate-lyase (CoA-butanoylating)

[Equation]
3-Ethylmalate + CoA <=> Butanoyl-CoA + H2O + Glyoxylate

[Compounds]
  H2O (C00001, H2O)
  CoA (C00010, C21H36N7O16P3S)
  Glyoxylate (C00048, C2H2O3)
  Butanoyl-CoA (C00136, C25H42N7O17P3S)
  3-Ethylmalate (C01989, C6H10O5)

[Substrate-product pairs]
  CoA / Butanoyl-CoA (RC00004)
  Glyoxylate / 3-Ethylmalate (RC00311)

[Pathways]
  Glyoxylate and dicarboxylate metabolism (map00630)

[Enzymes]
  4.1.3.11 Transferred to (EC 2.3.3.7)

[Cross-references]
  RHEA: 10503
